Glycerol degradation via glycerol kinase pathway in Staphylococcus haemolyticus (strain JCSC1435)

Class: Polyol metabolism

Sub-pathway: sn-glycerol 3-phosphate from glycerol
Step 1 of 1: Glycerol kinase, gene glpK (SH1609), UniProt Q4L607, EC 2.7.1.30
  glycerol + ATP = sn-glycerol 3-phosphate + ADP + H(+) [RHEA:21644]
  Regulation: Activated by phosphorylation and inhibited by fructose 1,6-bisphosphate (FBP).
  Function: Key enzyme in the regulation of glycerol uptake and metabolism. Catalyzes the phosphorylation of glycerol to yield sn-glycerol 3-phosphate.
  Evidence for the pathway: by sequence model

Sub-pathway: glycerone phosphate from sn-glycerol 3-phosphate (aerobic route)
Step 1 of 1: Aerobic glycerol-3-phosphate dehydrogenase, gene glpD (SH1608), UniProt Q4L608, EC 1.1.5.3
  a quinone + sn-glycerol 3-phosphate = dihydroxyacetone phosphate + a quinol [RHEA:18977]
  Cofactors: FAD
  Location: Cytoplasm
